Automatic matches of the figure's words to Homo sapiens gene names (unchecked): TNFSF11, TNFRSF11B, TNFRSF11A, NFKB1, LY96, PDCD1, CD274, TLR4, IL2, CD14

Caption: P. gingivalis and its presumed contribution to periodontitis via adaptive immune suppression. Following P. gingivalis infection, the outer membrane vesicles (OMVs) from P. gingivalis transfer LPS and gingipains to a lipid-binding site on an antigen presenting cell (AP cell). Gingipains erode cells cleaving CD14 and the immune cell receptor (RANKL [receptor activator of NF-κB ligand]) a TNF-related cytokine which binds to RANK, a protein expressed on the osteoclast progenitor cell activating an intracellular signaling cascade via NF-κB resulting in suppression of IL-2 secretion. Intact CD14 on membrane and soluble TLR4-MD2 (myeloid MD2= differentiation protein 2) can still function to promote the binding of LPS to the TLR4-MD2 complex and enlist intracellular cell signaling via NF-κB. The appropriate cytokine release or its suppression has implications on cellular/adaptive immune responses which involve host defective IgG. Adaptive immune responses through activated CD14 T cells and secretion of immunoglobulins (Ig) by B cells constrain the subgingival biofilm or may give rise to disease progression. T cells can have both protective and destructive roles. Inhibition of IL-2: P. gingivalis can modify adaptive immune response through interaction with dendritic cells inducing a cytokine pattern favoring T-helper 17 (Th17) lineage and inhibiting the expression and accumulation of IL-2 which attenuates T cell proliferation and communication. Arg-gingipain (Agp) protease is involved in suppression of IL-2 which contributes to self-propagation of P. gingivalis in vivo. Th17/Treg imbalance: P. gingivalis can modify adaptive immune response by interaction with dendritic or antigen presenting cells (APC cells) which induce a cytokine pattern favoring the Th17 cell population. The imbalance is also promoted by P. gingivalis proteases because IL-1β is the most Th17 supporting cytokine and is the cytokine most resistant to P. gingivalis protease cleavage modification of Th17/Treg balance which occurs by Th17 cell response inhibition and increasing Treg-cell activation. IFN-γ suppresses upregulation of programmed cell death: Secretion of IFN-γ upregulation of programmed cell death – 1 (PD-1) – receptor on CD+ cells and its ligand PD-L1 on CD11b+-T cells. Since the PD-L1/PD-1 signaling pathway inhibits the T-cell response, the changes induced by P. gingivalis on the expression of these molecules could be a mechanism by which P. gingivalis suppresses T-cell immunity. RANK-RANKL, OPG: Activated lymphocytes expressing surface receptor activator of NF-κB ligand (RANKL) can bind to surface RANK expressed on hematopoietic progenitors of osteoclasts (osteoclast progenitors) activating a signal transduction cascade leading to osteoclastogenesis (in the presence of macrophage colony–stimulating factor, MCSF). This gives rise to activation and differentiation of functional osteoclasts and periodontal bone resorption. Osteoprotegerin (OPG), an inhibitor of RANKL–RANK interaction, produced by gingival fibroblasts, osteoblasts, and periodontal ligament fibroblasts, abrogates immune cell RANKL-dependent and destructive osteoclastic periodontal bone resorption. OPG can enhance bone formation.Symbols: =suppression, =upregulated, =leads to, =contribution from, toll-like receptor 4 (TLR 4) and =from the osteoclast cell-surface receptor (RANK) and its membrane-bound ligand, =mRANKL or sRANKL (Receptor activator of nuclear factor-κB ligand), =P. gingivalis, =antibodies to P. gingivalis, =outer membrane vesicles (OMVs), =release of cytokines, =osteoprotegerin (OPG), =cell-surface receptor CD14, =RANK, a receptor expressed on the cell surface of osteoclast progenitor cells.
Paper: Porphyromonas gingivalis suppresses adaptive immunity in periodontitis, atherosclerosis, and Alzheimer’s disease. Ingar Olsen, et al. J Oral Microbiol. 2016;8:10.3402/jom.v8.33029. PMC5122233, Fig. 1
Pathway figure: Porphyromonas gingivalis suppresses adaptive immunity in periodontitis, atherosclerosis, and Alzheimer’s disease
